PAQR9, progestin and adipoQ receptor family member IX (Homo sapiens)

Lipid-related gene in the LIPID MAPS Proteome Database (LMP005145). Gene ID 344838. UniProt Q6ZVX9.

Synonyms: -
Alternate names: progestin and adipoQ receptor family member 9
Map Location: 3q23
Similarity: Belongs to the ADIPOR family.
Subcellular Location: Membrane ; Multi-pass membrane protein .
Tissue Specificity: Expression levels vary widely in a range of tissues.
GO function: receptor activity (IBA)
GO component: integral component of membrane (IEA)
Domains: AdipoR/Haemolysin-III-related